Text mining of the figure suggests these Homo sapiens genes: CD33, FAS, SMO, TP53, MDM2, MAX, BAX

Caption: The diagram represents various therapeutic strategies targeting AML through different molecular mechanisms. The key treatments include monoclonal antibody–drug conjugates, Hedgehog pathway inhibitors, Tp53-targeted therapies, BCL-2 suppressors, and CAR-NK cell therapy. Monoclonal Antibody–Drug Conjugates: This approach involves antibodies conjugated with cytotoxic drugs targeting CD33-positive AML cells. The antibody binds to the CD33 antigen, delivering the drug (e.g., calicheamicin) directly to the cancer cell, causing cell death. Hedgehog Pathway Inhibitors: Drugs like Glasdegib target the Hedgehog signaling pathway, which plays a role in maintaining leukemia stem cells. Tp53 Targeted Therapies: AURK inhibitors (AURN-6924) are depicted in this strategy, which targets MDM2 to stabilize the tumor suppressor protein Tp53, leading to apoptosis in cancer cells. BCL-2 Suppressors: BCL-2 inhibitors (e.g., Venetoclax) induce apoptosis by disrupting interactions between BCL-2 and pro-apoptotic proteins like BIM and BAX, leading to increased cell death in AML cells. CAR-NK Cell Therapy: Genetically engineered chimeric antigen receptor (CAR)-modified NK cells target AML cells by recognizing tumor-associated antigens (TAA), triggering immune-mediated cytotoxicity. AML Acute Myeloid Leukemia, CD33 Cluster of Differentiation 33, CAR-NK Chimeric Antigen Receptor-Natural Killer, BCL-2 B-cell lymphoma 2, Tp53 Tumor protein p53, MDM2 Mouse double minute 2 homolog, AURN-6924 Aurora kinase inhibitor, VEN Venetoclax, FA5/TRAIL Fas Ligand/Tumor Necrosis Factor-Related Apoptosis-Inducing Ligand, TAA Tumor-Associated Antigen, NK Natural Killer, Ag Antigen, Ab Antibody, SMO Smoothened, TRAIL-R Tumor Necrosis Factor-Related Apoptosis-Inducing Ligand Receptor
Paper: The AML immune paradox: decoding escape pathways and pioneering checkpoint, vaccine, and combination strategies. Hamed Soleimani Samarkhazan, et al. Clin Exp Med. 2025 Jul 9;25(1). PMC12241215, F3
Pathway figure: Diagram represents various therapeutic strategies targeting AML through different molecular mechanisms
